KCNJ6: pathway-derived functional interactions
Reactome functional interaction network. Organism: Homo sapiens.

KCNJ6 is acted on by [catalysis, same complex, shared input] GABBR1, GABBR2, GNG2.
KCNJ6 is acted on by [catalysis] GNG10, GNG12, GNG3, GNG4, GNG5, GNG7, GNG8, GNGT1, GNGT2.
KCNJ6 is functionally linked, without direction, to [same complex, shared input] GNB1.